Regulon: LldR regulon
Species: Chromohalobacter salexigens DSM 3043
Database: RegPrecise 3
Biological process: Lactate utilization
Effector: L-lactate
Regulator family: GntR/Others
Regulator locus tag: Csal_0403
Regulog: LldR - Oceanospirillales/Alteromonadales
Regulator type: Transcription factor
Regulation mode: repressor
Size: 8 genes in 4 operons
Method: comparative genomics reconstruction; positions are relative to the first gene's start codon

Regulated operons:
Operon lldR
  Sites: TATTGGTATTACCAATT at -270 (score 6); AATTGGTAATACCATTT at -69 (score 5.7)
  lldR (Csal_0403): Lactate-responsive regulator LldR, GntR family
Operon lldP
  Site: TATTGGTATTACCAATT at -127 (score 6)
  lldP (Csal_2686): L-lactate permease
Operon lldD-dld
  Sites: AAATGGTATTACCAATT at -286 (score 6); AATTGGTAATACCAATA at -85 (score 6.1)
  lldD (Csal_0404): L-lactate dehydrogenase (EC 1.1.2.3)
  dld (Csal_0405): D-lactate dehydrogenase
Operon glcD-glcE-glcF-glcG
  Site: TATTGGTAAGACCAATT at -157 (score 5.7)
  glcD (Csal_2687): Glycolate dehydrogenase (EC 1.1.99.14), subunit GlcD
  glcE (Csal_2688): Glycolate dehydrogenase (EC 1.1.99.14), FAD-binding subunit GlcE
  glcF (Csal_2689): Glycolate dehydrogenase (EC 1.1.99.14), iron-sulfur subunit GlcF
  glcG (Csal_2690): Hypothetical protein GlcG in glycolate utilization operon
